Kinetic measurements of one enzymatic reaction
Staphylococcus aureus: 4,4'-diapophytoene desaturase (EC 1.3.8.2), crtN (O07855). Source: 4,4'-diapophytoene desaturase: catalytic properties of an enzyme from the C(30) carotenoid pathway of Staphylococcus aureus (PMID 10498735).
  - forward direction; recombinant; Km(4,4'-Diaphytofluene) 4.9e-05 M

Reaction: FAD + 4,4'-Diaphytofluene <-> FADH2 + 4,4'-Diapo-zeta-carotene (SABIO-RK)
MetaNetX Reaction: MNXR131706